Type: protein
Organism: Homo sapiens

Targets:
1. [this protein] up-regulates Endocytosis (phenotype) (indirect). PMID 14973189
2. [this protein] up-regulates Macropinosomes recycle (phenotype). PMID 39000072
3. [this protein] up-regulates Neurite_outgrowth (phenotype) (indirect). PMID 14565977
4. [this protein] up-regulates the activity of PIP4K2A. PMID 14565977
5. [this protein] up-regulates Vesicle_transport (phenotype) (indirect). PMID 14973189

Regulator: ARF6
Identifier: P62330
Protein name: ADP-ribosylation factor 6